IMP biosynthesis via de novo pathway in Streptococcus agalactiae serotype Ia (strain ATCC 27591 / A909 / CDC SS700)

Class: Purine metabolism

Sub-pathway: 5-amino-1-(5-phospho-D-ribosyl)imidazole from N(2)-formyl-N(1)-(5-phospho-D-ribosyl)glycinamide
Step 2 of 2: Phosphoribosylformylglycinamidine cyclo-ligase, gene purM (SAK_0060), UniProt Q3K400, EC 6.3.3.1
  2-formamido-N(1)-(5-O-phospho-beta-D-ribosyl)acetamidine + ATP = 5-amino-1-(5-phospho-beta-D-ribosyl)imidazole + ADP + phosphate + H(+) [RHEA:23032]
  Location: Cytoplasm
  Evidence for the pathway: by sequence model

Sub-pathway: 5-amino-1-(5-phospho-D-ribosyl)imidazole-4-carboxamide from 5-amino-1-(5-phospho-D-ribosyl)imidazole-4-carboxylate
Step 1 of 2: Phosphoribosylaminoimidazole-succinocarboxamide synthase, gene purC (SAK_0057), UniProt Q3K403, EC 6.3.2.6
  5-amino-1-(5-phospho-D-ribosyl)imidazole-4-carboxylate + L-aspartate + ATP = (2S)-2-[5-amino-1-(5-phospho-beta-D-ribosyl)imidazole-4-carboxamido]succinate + ADP + phosphate + 2 H(+) [RHEA:22628]
  Evidence for the pathway: by sequence model

Sub-pathway: 5-formamido-1-(5-phospho-D-ribosyl)imidazole-4-carboxamide from 5-amino-1-(5-phospho-D-ribosyl)imidazole-4-carboxamide (10-formyl THF route)
Step 1 of 1: Bifunctional purine biosynthesis protein PurH, gene purH (SAK_0063), UniProt Q3K3Z7, EC 2.1.2.3, 3.5.4.10
  (6R)-10-formyltetrahydrofolate + 5-amino-1-(5-phospho-beta-D-ribosyl)imidazole-4-carboxamide = 5-formamido-1-(5-phospho-D-ribosyl)imidazole-4-carboxamide + (6S)-5,6,7,8-tetrahydrofolate [RHEA:22192]
  IMP + H2O = 5-formamido-1-(5-phospho-D-ribosyl)imidazole-4-carboxamide [RHEA:18445]
  Evidence for the pathway: by sequence model

Sub-pathway: IMP from 5-formamido-1-(5-phospho-D-ribosyl)imidazole-4-carboxamide
Step 1 of 1: Bifunctional purine biosynthesis protein PurH, gene purH (SAK_0063), UniProt Q3K3Z7, EC 2.1.2.3, 3.5.4.10
  (6R)-10-formyltetrahydrofolate + 5-amino-1-(5-phospho-beta-D-ribosyl)imidazole-4-carboxamide = 5-formamido-1-(5-phospho-D-ribosyl)imidazole-4-carboxamide + (6S)-5,6,7,8-tetrahydrofolate [RHEA:22192]
  IMP + H2O = 5-formamido-1-(5-phospho-D-ribosyl)imidazole-4-carboxamide [RHEA:18445]
  Evidence for the pathway: by sequence model
